Lipoprotein biosynthesis (diacylglyceryl transfer) in Burkholderia orbicola (strain AU 1054)

Class: Protein modification

Member: Phosphatidylglycerol--prolipoprotein diacylglyceryl transferase, gene lgt (Bcen_1849), UniProt Q1BUF3, EC 2.5.1.145
  L-cysteinyl-[prolipoprotein] + a 1,2-diacyl-sn-glycero-3-phospho-(1'-sn-glycerol) = an S-1,2-diacyl-sn-glyceryl-L-cysteinyl-[prolipoprotein] + sn-glycerol 1-phosphate + H(+) [RHEA:56712]
  Location: Cell inner membrane; Multi-pass membrane protein
  Function: Catalyzes the transfer of the diacylglyceryl group from phosphatidylglycerol to the sulfhydryl group of the N-terminal cysteine of a prolipoprotein, the first step in the formation of mature lipoproteins.
  Evidence for the pathway: by sequence model
